Curated chemical-gene interactions, Comparative Toxicogenomics Database
Organism: Rattus norvegicus

The compound results in increased secretion of protein:
- Alb (PMID 25863332)

Interactions in context:
- [the compound co-treated with Dicamba] results in increased secretion of ALB protein (PMID 25863332)

Effects on cell and tissue processes:
- the compound results in decreased chloride ion homeostasis, in Serum (PMID 25863332)
- [the compound results in decreased chloride ion homeostasis] which results in increased abundance of Chlorine, in Serum (PMID 25863332)
- [the compound co-treated with Dicamba] results in decreased cholesterol homeostasis, in Serum (PMID 25863332)
- [[the compound co-treated with Dicamba] results in decreased cholesterol homeostasis] which results in increased abundance of Cholesterol, in Serum (PMID 25863332)
- the compound results in decreased cholesterol homeostasis, in Serum (PMID 25863332)
- [the compound results in decreased cholesterol homeostasis] which results in increased abundance of Cholesterol, in Serum (PMID 25863332)
- [the compound co-treated with Dicamba] results in decreased glucose homeostasis, in Serum (PMID 25863332)
- [[the compound co-treated with Dicamba] results in decreased glucose homeostasis] which results in increased abundance of Glucose, in Serum (PMID 25863332)
- [the compound co-treated with Dicamba] results in decreased phosphate ion homeostasis, in Serum (PMID 25863332)
- [[the compound co-treated with Dicamba] results in decreased phosphate ion homeostasis] which results in increased abundance of Phosphates, in Serum (PMID 25863332)
- [the compound co-treated with Dicamba] results in decreased sodium ion homeostasis, in Serum (PMID 25863332)
- [[the compound co-treated with Dicamba] results in decreased sodium ion homeostasis] which results in increased abundance of Sodium, in Serum (PMID 25863332)
- the compound results in decreased sodium ion homeostasis, in Serum (PMID 25863332)
- [the compound results in decreased sodium ion homeostasis] which results in increased abundance of Sodium, in Serum (PMID 25863332)

Compound: bentazone (MeSH C002003)
